Pathway figure: Network of differentially expressed genes in HMGA1 transgenics at 2 months (parametric approach)
Paper: HMGA1 drives stem cell, inflammatory pathway, and cell cycle progression genes during lymphoid tumorigenesis. Andrew Schuldenfrei, et al. BMC Genomics. 2011;12:549-549. PMC3245506, F2
Candidate Homo sapiens genes, from OCR of the figure and alias matching: FGF13, BID, ELK1, PRF1, APP, KRT10, UNK, PRKCH, IGHE, HMGA1, CD80, PSEN2, ID3, INSIG1, NCR1, ITGAL, IRF1, LTA, IL2RA, EOMES

Caption: Network of differentially expressed genes in HMGA1 transgenics at 2 months (parametric approach). Using 36 differentially expressed genes as the focus gene set identified by a parametric approach and IPA, the highest-scoring network was Immunological Disease, Cell-Mediated Immune Response, and Cellular Development (score = 23). Colors, arrows, lines and abbreviations are described under Figure 1.
